Olfr198 (MGI:MGI:3030032)
GO-CAM causal activity model. Organism: Mus musculus.

Annotated activities:
- Or5ac16 acts causally upstream of or within G protein-coupled receptor signaling pathway [sequence alignment: PMID 14611657]
- Or5ac16 acts causally upstream of or within sensory perception of smell [sequence alignment: PMID 14611657]
- Or5ac16 has olfactory receptor activity [sequence alignment: PMID 14611657]
Other statements:
- Or5ac16 (located in membrane) [sequence alignment: PMID 14611657]